Apoptosis pathways
New SPECT and PET Radiopharmaceuticals for Imaging Cardiovascular Disease. Oyebola O. Sogbein, et al. Biomed Res Int. 2014;2014:942960. PMC4034657, F13

Apoptosis pathways. The intrinsic pathway (blue) in myocytes is mediated by mitochondria, initiated by release of cytochrome c (white spheres) into the cytosol or via extrinsic pathway (violet) through death receptors. Both processes result in caspase-3 activation that leads to a cleavage cascade that finally results in programmed cell death (PCD) {red spheres represent different subclasses of caspases. IAP = inhibitor-of-apoptosis (green); family of proteins that bind and inhibit caspases}.

Possible Homo sapiens genes, matched automatically to the figure's text: CASP3, CASP12, CASP4, CASP5, CASP6, CASP7, CASP14, CASP8, CASP2, CASP1, CASP10, CASP9
